Data on one enzyme class from the literature (BRENDA)
Reaction: ATP + alpha-D-glucose 1-phosphate = ADP + alpha-D-Glucose 1,6-bisphosphate
Natural substrates and products in Oryctolagus cuniculus: ATP + D-glucose 1-phosphate -> ADP + D-glucose 1,6-bisphosphate (main route for glucose 1,6-bisphosphate synthesis in rabbit skeletal muscle) [Eyer 1971]
Substrates and products in Oryctolagus cuniculus: ATP + D-glucose 1-phosphate -> ADP + D-glucose 1,6-bisphosphate [Paladini 1949]; ATP + D-glucose 1-phosphate -> ADP + D-glucose 1,6-bisphosphate (reaction is catalyzed by crystalline rabbit muscle phosphofructokinase) [Eyer 1971]
Metals and ions in Oryctolagus cuniculus: Mg2+ (activates, maximal activity at 1.5 mM) [Paladini 1949]; Mn2+ (can partially replace Mg2+ in activation) [Paladini 1949]; Mg2+ [Eyer 1971]
Inhibitors (-) in Oryctolagus cuniculus: ATP (at high concentrations) [Paladini 1949]
Source tissue in Oryctolagus cuniculus: muscle [Paladini 1949, Eyer 1971]
pH optimum in Oryctolagus cuniculus: 6.8 [Paladini 1949]
Substrates and products in Saccharomyces cerevisiae: ATP + D-glucose 1-phosphate -> ADP + D-glucose 1,6-bisphosphate [Paladini 1949]
Metals and ions in Saccharomyces cerevisiae: Mg2+ (activates, maximal activity at 1.5 mM) [Paladini 1949]; Mn2+ (can partially replace Mg2+ in activation) [Paladini 1949]
Inhibitors (-) in Saccharomyces cerevisiae: ATP (at high concentrations) [Paladini 1949]
pH optimum in Saccharomyces cerevisiae: 6.8 [Paladini 1949]
Natural substrates and products in Homo sapiens: ATP + D-glucose 1-phosphate -> ADP + D-glucose 1,6-bisphosphate (phosphofructokinase contributes to the major glucose 1-phosphate kinase activity in human muscle) [Yamada 1991]
Source tissue in Homo sapiens: muscle [Yamada 1991]

Enzyme: EC 2.7.1.10: phosphoglucokinase.
Class: Transferases > Transferring phosphorus-containing groups > Phosphotransferases with an alcohol group as acceptor
Synonyms: glucose-phosphate kinase, kinase, phosphogluco- (phosphorylating), More
KEGG pathways: Starch and sucrose metabolism
Protein in Oryctolagus cuniculus: studied in [Paladini 1949, Eyer 1971]
Names used in Oryctolagus cuniculus: enzyme is probably identical with phosphofructokinase, EC 2.7.1.11 [Eyer 1971]
Protein in Saccharomyces cerevisiae: brewer's yeast [Paladini 1949]
Protein in Homo sapiens: patients with glycogenosis [Yamada 1991]

References:
[Paladini 1949] Paladini, A.C.; Caputto, R.; Leloir, L.F.; Trucco, R.E.; Cardini, C.E. The enzymatic synthesis of glucose-1,6-dephosphate (1949), Arch. Biochem. Biophys., 23, 55-66.
[Eyer 1971] Eyer, P.; Hofer, H.W.; Krystek, E.; Pette, D. Synthesis of glucose 1,6-biphosphate by the action of crystalline rabbit muscle phosphofructokinase (1971), Eur. J. Biochem., 20, 153-159.
[Yamada 1991] Yamada, Y.; Kono, N.; Nakajima, H.; Shimizu, T.; Kiyokawa, H.; Kawachi, M.; Ono, A.; Nishimura, T.; Kuwajima, M.; Tarui, S. Low glucose-1,6-bisphosphate and high fructose-2,6-bisphosphate concentrations in muscles of patients with glycogenosis types VII and V (1991), Biochem. Biophys. Res. Commun., 176, 7-10.